One subsystem of iECSF_1327, a genome-scale metabolic model of Escherichia coli SE15: 2 reactions and 6 genes.

reaction | equation | compartment | EC | gene rule | PMID
Phosphoethanolamine lipid IVa transport via vector periplasm to extracellular | Periplasmic lipid A binding protein + 1' Phosphoethanolamin lipidIVa -> 1' Phosphoethanolamin lipidIVa | periplasm | - | (ECSF_3033 and ECSF_4149 and ECSF_4150) or (ECSF_3033 and ECSF_4149 and ECSF_4150 and ECSF_3031) | -
Phosphoethanolamine lipid IVa transport via vector periplasm to extracellular | 1' Phosphoethanolamin lipidIVa [periplasm] -> Periplasmic lipid A binding protein [periplasm] + 1' Phosphoethanolamin lipidIVa [extracellular space] | several | - | ECSF_0061 and ECSF_0581 | -

Genes: ECSF_3033, ECSF_4149, ECSF_4150, ECSF_3031, ECSF_0061, ECSF_0581

Subsystem: Lipopolysaccharide Biosynthesis Recycling